Type: synthetic organic

Targets:
- mitogen-activated protein kinase kinase kinase 11 [MAP3K11] (inhibitor, inhibition; pIC50 7.1; human; PMID 27481935)
- ribosomal protein S6 kinase B1 [RPS6KB1] (inhibitor, inhibition; pIC50 7.1; human; PMID 27481935)
- serum/glucocorticoid regulated kinase 1 [SGK1] (inhibitor, inhibition; pIC50 8.3; human; PMID 25589934)
- serum/glucocorticoid regulated kinase 1 [SGK1] (inhibitor, inhibition; pIC50 8.0; human; PMID 27481935)
- serum/glucocorticoid regulated kinase family member 3 [SGK3] (inhibitor, inhibition; pIC50 8.4; human)

Ligand: Sanofi-14h